decanoylcarnitine
Mus musculus, Comparative Toxicogenomics Database, MeSH C002893

Effects on cell and tissue processes:
- [sodium p-perfluorous nonenoxybenzene sulfonate affects carnitine metabolic process] which results in decreased abundance of decanoylcarnitine, in Serum (PMID 35377151)
